Text mining of the figure suggests these Homo sapiens genes: ATM, RAD50, MRE11, CLK2, ATR, WEE1, BRCA1, CDC25A, PALB2, PML, CDC25C, BRCA2, RAD51

Caption: Schematic model of DNA damage response (DDR) signaling pathway and DDR inhibitors used in clinical settings. In response to DNA damage, the PARP protein increases and rearranges DNA damage. In conjunction with the MRN complex, comprising MRE11, RAD50, and NBS1, ATM phosphorylates both CHK2 and TP53. ATM-dependent CHK2 phosphorylation promotes the subsequent CHK2-dependent phosphorylation of numerous downstream substrates such as p53, CDC25C, PML, and a complex of DNA-damage signal effectors, BRCA1/2, PALB2, RAD51, and BARD. CHK2 regulates several cellular processes, such as cell cycle arrest, apoptosis, and DNA synthesis and repair. ATR and CHK1 are activated by junctions between single-stranded DNA (ssDNA) and double-stranded DNA (dsDNA). These genes constitute the main signal for DNA repair mechanisms. CHK1 may also be activated by ATM. These genes collectively regulate cell cycle checkpoint response and apoptosis
Paper: Short Report: The Variants in CHEK2 in Metastatic Uveal Melanoma. Mizue Terai, et al. J Clin Med. 2025 Apr;14(8). PMC12028195, F1
Pathway figure: DNA damage response (DDR) signaling pathway and DDR inhibitors used in clinical settings
